CLVS2: pathway-derived functional interactions
Reactome functional interaction network. Organism: Homo sapiens.

- CLVS2 is functionally linked, without direction, to [same complex] AP1B1, AP1G1, AP1M1, AP1M2, AP1S1, AP1S2, AP1S3, CLTC.